Organism: Heliobacterium modesticaldum (strain ATCC 51547 / Ice1)

Sub-pathway: 5-formamido-1-(5-phospho-D-ribosyl)imidazole-4-carboxamide from 5-amino-1-(5-phospho-D-ribosyl)imidazole-4-carboxamide (10-formyl THF route)
Step 1 of 1: Bifunctional purine biosynthesis protein PurH, gene purH (Helmi_29820), UniProt B0TEC5, EC 2.1.2.3, 3.5.4.10
  (6R)-10-formyltetrahydrofolate + 5-amino-1-(5-phospho-beta-D-ribosyl)imidazole-4-carboxamide = 5-formamido-1-(5-phospho-D-ribosyl)imidazole-4-carboxamide + (6S)-5,6,7,8-tetrahydrofolate [RHEA:22192]
  IMP + H2O = 5-formamido-1-(5-phospho-D-ribosyl)imidazole-4-carboxamide [RHEA:18445]
  Evidence for the pathway: by sequence model

Sub-pathway: IMP from 5-formamido-1-(5-phospho-D-ribosyl)imidazole-4-carboxamide
Step 1 of 1: Bifunctional purine biosynthesis protein PurH, gene purH (Helmi_29820), UniProt B0TEC5, EC 2.1.2.3, 3.5.4.10
  (6R)-10-formyltetrahydrofolate + 5-amino-1-(5-phospho-beta-D-ribosyl)imidazole-4-carboxamide = 5-formamido-1-(5-phospho-D-ribosyl)imidazole-4-carboxamide + (6S)-5,6,7,8-tetrahydrofolate [RHEA:22192]
  IMP + H2O = 5-formamido-1-(5-phospho-D-ribosyl)imidazole-4-carboxamide [RHEA:18445]
  Evidence for the pathway: by sequence model

Pathway: IMP biosynthesis via de novo pathway (purine metabolism) in Heliobacterium modesticaldum (strain ATCC 51547 / Ice1).
